# SEPT6/SEPT7
Type: complex
Organism: Homo sapiens
Identifier: SIGNOR-C72
Members: SEPTIN6, SEPTIN7

Curated causal relations that act on it:
- SEPTIN6 (Septin-6) is a component of SEPT6/SEPT7 (complex).
  Evidence (PMID 16914550; Homo sapiens): We have characterized the conformation of a complex of filamentous human septins, sept2, sept6, and sept7. / we now show that sept6 and sept7 interact through a parallel coiled-coil, and that sept2 interacts with sept6 through their c-terminal domains.
- SEPTIN7 (Septin-7) is a component of SEPT6/SEPT7 (complex).
  Evidence (PMID 16914550; Homo sapiens): We have characterized the conformation of a complex of filamentous human septins, sept2, sept6, and sept7. / we now show that sept6 and sept7 interact through a parallel coiled-coil, and that sept2 interacts with sept6 through their c-terminal domains.